# ACVR2B+TGFBR1
Organism: Homo sapiens

Ligands in cell-cell communication lists:
GDF11 (Growth/differentiation factor 11): listed by CellChatDB (via LIANA), CellPhoneDB (via LIANA), Cellinker (via LIANA), ICELLNET (via LIANA), LIANA consensus, OmniPath ligrecextra; PMID 12414726, 16845371
MSTN (Growth/differentiation factor 8): listed by CellChatDB (via LIANA), CellPhoneDB (via LIANA), ICELLNET (via LIANA), LIANA consensus, OmniPath ligrecextra; stimulation; PMID 29409020